Pathway figure: Experimental design, analysis and validation
Paper: Profiling of RNA N6-Methyladenosine methylation reveals the critical role of m6A in betaine alleviating hepatic steatosis. Yuna Wu, et al. Sci Rep. 2025;15(NA). PMC11873031, F5
Possible Homo sapiens genes, matched automatically to the figure's text: MICE, TRUB2, SET

Caption: Overview of the experimental design, analysis and validation. The graph showed that by combining RNA-seq and MeRIP-seq, we found many candidate genes related to lipid metabolism, including Trub2, and the major enrichment pathways such as mTOR signaling pathway, Rap1 signaling pathway and MAPK signaling pathway. These potential candidate genes and pathways are critical to understanding the beneficial effects of betaine production, and further research is needed to determine the precise processes by which they alleviate metabolic dysfunction-associated steatotic liver disease. In conclusion, this study provides a new resource for determining the remission effect of betaine on metabolic dysfunction-associated steatotic liver disease
